MNXR116905: RXN-114.c

Reaction: gibberellin A29 (MNXM1363861) + 2-oxoglutarate (MNXM1368744) + H(+) (MNXM1) + O2 (MNXM735438) = CO2 (MNXM13) + succinate (MNXM25) + Gibberellin A29-catabolite (MNXM8624) + H2O (WATER)
Mass and charge balanced.
EC numbers: 1.14.11.-; 1.14.20

The same reaction in each source database:
- MetaCyc RXN-114: gibberellin A29 + 2-oxoglutarate + dioxygen => H+ + gibberellin A29-catabolite + succinate + CO2 + H2O
- ModelSEED rxn21782 (RXN-114.c): O2 + 2-Oxoglutarate + Gibberellin A29 = H2O + CO2 + Succinate + H+ + Gibberellin A29-catabolite
